Ephrin A  reverse signaling
Signed pathway graph from NCI-PID. Organism: Homo sapiens.
Genes (3): EFNA5, EPHA5, FYN

- Ephrin A5/EPHA5 is a complex of cell-cell signaling, EPHA5, EFNA5
- Ephrin A5/EPHA5 activates or gives rise to (+) FYN
- Ephrin A5/EPHA5 promotes (+) MAPKKK cascade (process); neuron projection morphogenesis (process)
- MAPKKK cascade promotes (+) beta-integrin mediated adhesion (process)
- FYN promotes (+) beta-integrin mediated adhesion (process)